(S)-2,3-epoxysqualene (Homo sapiens): relations recorded in Recon X
The pairs below are inferred automatically from reactions and complexes. Any citations are for those, not for the pair itself.

(S)-2,3-epoxysqualene is produced from squalene [PMID 1964954, 10666321].
(S)-2,3-epoxysqualene is used to produce lanosterol [PMID 5918048, 8593458, 14766201, 17925399, 17925400, 18830876 and 1 more].